One subsystem of OptFlux repository model iAK692, a genome-scale metabolic model of an organism that the file does not name: 1 reaction and 4 genes.

1. SP0429, EC 6.4.1.2
   ATP + acetyl-CoA + HCO3- -> ADP + phosphate + malonyl-CoA + 2 H+  (cytosol)
   Genes: SPLC1_S541320 and SPLC1_S500810 and SPLC1_S490480 and SPLC1_S270220

Subsystem: Membrane Lipid Metabolism fatty acid biosynthesis)